Butaprost (USAN/INN)
KEGG drug D03187

Properties
Formula: C24H40O5
Exact mass: 408.2876
Mol weight: 408.5714

Efficacy
Bronchodilator, Prostaglandin E2 receptor agonist

Targets
PTGER2

Pathways of the targets
cAMP signaling pathway (hsa04024)
Neuroactive ligand-receptor interaction (hsa04080)

Class
Hormonal agent
DG01961  Prostaglandin derivative
DG01611  Prostaglandin E1 derivative

Classification
Drug groups > Hormonal agent > DG01961  Prostaglandin derivative > DG01611  Prostaglandin E1 derivative
Target-based classification of drugs > G Protein-coupled receptors > Rhodopsin family > Prostaglandin > PTGER2

Comment
Prostaglandin derivative

Cross-references
CAS: 69648-38-0
PubChem: 17397341
LigandBox: D03187
NIKKAJI: J22.802H
